SOSTDC1: innate immunity interactions
Curated in InnateDB. Organism: Homo sapiens.

SOSTDC1 interacts with CEBPD (physical association; SOSTDC1 dna). chromatin immunoprecipitation assay, keratinocyte, breast, PMID 21072181